Organism: Rattus norvegicus
Source: CORUM
Cell line: rat brain; transfected CHO cells
Purification: pull down
Reference: PMID 9694653

Subunits (11):
- Amph (amphiphysin): Amphiphysin
- Ap2a1 (adaptor related protein complex 2 subunit alpha 1): AP-2 complex subunit alpha
- Ap2b1 (adaptor related protein complex 2 subunit beta 1): AP-2 complex subunit beta
- Bin1 (bridging integrator 1): Myc box-dependent-interacting protein 1
- Cltc (clathrin heavy chain): Clathrin heavy chain 1
- Dnm1 (dynamin 1): Dynamin-1
- Eps15 (epidermal growth factor receptor pathway substrate 15): Epidermal growth factor receptor pathway substrate 15 isoform B
- Sh3gl1 (SH3 domain containing GRB2 like 1, endophilin A2): Endophilin-A2
- Sh3gl2 (SH3 domain containing GRB2 like 2, endophilin A1): Endophilin-A1
- Snap91 (synaptosome associated protein 91): Clathrin coat assembly protein AP180
- Synj1 (synaptojanin 1): Synaptojanin-1

Complex: Endocytic coat complex (11 subunits)
Clathrin-mediated endocytosis involves cycles of assembly and disassembly of clathrin coat components and their accessory proteins. Dephosphorylation ofrat brain extract was shown to promote the assembly of dynamin 1, synaptojanin1, and amphiphysin into complexes that also included clathrin and AP-2.
Functions: endocytosis
